Compound: N-Methylhistamine
KEGG compound C05127
Also called: 1-Methylhistamine; 1-Methyl-4-(2-aminoethyl)imidazole; Ntau-Methylhistamine

Properties:
  Formula: C6H11N3
  Exact mass: 125.0953
  Mol weight: 125.17

Reactions:
  S-Adenosyl-L-methionine + Histamine <=> S-Adenosyl-L-homocysteine + N-Methylhistamine (R02155, EC 2.1.1.8)
  N-Methylhistamine + H2O + Oxygen <=> Methylimidazole acetaldehyde + Ammonia + Hydrogen peroxide (R04674, EC 1.4.3.22, 1.4.3.4)

Pathways:
  Histidine metabolism (map00340)
  Metabolic pathways (map01100)

Networks:
  Neuroactive ligand signaling (nt06544)

Cross-references:
  CAS: 501-75-7
  PubChem: 7548
  ChEBI: 29009
  J-GLOBAL: J86.801I
